# B3GALNT1 P- allele
KEGG variant 8706v2, Homo sapiens
Type: 
Gene: B3GALNT1  beta-1,3-N-acetylgalactosaminyltransferase 1 (Globoside blood group)

[Variations]
polymorphism; OmimVar: 603094

[Networks]
Blood group carbohydrate antigen biosynthesis (nt06035)

[References]
Hellberg A et al. Molecular basis of the globoside-deficient P(k) blood group phenotype. Identification of four inactivating mutations in the UDP-N-acetylgalactosamine:  globotriaosylceramide 3-beta-N-acetylgalactosaminyltransferase gene. J Biol Chem 277:29455-9 (2002) doi:10.1074/jbc.M203047200
Ricci Hagman J et al. Multiple miscarriages in two sisters of Thai origin with the rare P(k) phenotype caused by a novel nonsense mutation at the B3GALNT1 locus. Transfus Med 29:202-208 (2019) PMID:29873420
